Nitrate reduction (assimilation) in Porphyromonas gingivalis (strain ATCC BAA-308 / W83)

Class: Nitrogen metabolism

Member: Cytochrome c-552, gene nrfA (PG_1820), UniProt Q7MTW1, EC 1.7.2.2
  6 Fe(III)-[cytochrome c] + NH4(+) + 2 H2O = 6 Fe(II)-[cytochrome c] + nitrite + 8 H(+) [RHEA:13089]
  Cofactors: Ca(2+), heme c
  Location: Periplasm
  Function: Catalyzes the reduction of nitrite to ammonia, consuming six electrons in the process.
  Evidence for the pathway: by sequence model
